Complex: LSM1-7-PAT1 complex, variant LSM1B-LSM3B-LSM6B-PAT1
Organism: Arabidopsis thaliana
Complex Portal accession: CPX-1349
Assembly: Heterooctamer

A cytoplasmic complex essential for P-body formation and deadenylation-dependent decapping of mRNA thereby regulating mRNA decay and subsequent degradation by the 5-to-3-prime pathway. Loss of LMS1 subunits leads to a range of severe developmental abnormalities.

Properties: Based on data from mammalian and yeast orthologues the LSM1-7 ring forms first and subsequently binds Pat1 and the relevant mRNA. Arabidopsis has 2 loci for LSM1, LSM3 & LSM6 each and 3 for PAT1 resulting in a large range of variants.

Gene Ontology: P-body (GO:0000932); mRNA binding (GO:0003729); deadenylation-dependent decapping of nuclear-transcribed mRNA (GO:0000290); Lsm1-7-Pat1 complex (GO:1990726)

Components:
- LSM4 (Sm-like protein LSM4, UniProt F4K4E3), 1 copy
- LSM6B (Sm-like protein LSM36B, UniProt O22823), 1 copy
- PAT1 (Protein PAT1 homolog, UniProt Q0WPK4), 1 copy
- LSM2 (Sm-like protein LSM2, UniProt Q1H595), 1 copy
- LSM1B (Sm-like protein LSM1B, UniProt Q8LFL8), 1 copy
- LSM3B (Sm-like protein LSM3B, UniProt Q9C6K5), 1 copy
- LSM5 (Sm-like protein LSM5, UniProt Q9FKB0), 1 copy
- LSM7 (Sm-like protein LSM7, UniProt Q9SI54), 1 copy

Evidence: biological system reconstruction evidence based on inference from background scientific knowledge used in manual assertion (ECO:0005547)
References: PMID 25603932, PMID 23221597, PMID 23620288